# lymphocyte cytosolic protein 2
KEGG ortholog K07361
Symbol: LCP2

Pathways:
Rap1 signaling pathway (map04015)
Osteoclast differentiation (map04380)
IgSF CAM signaling (map04517)
Platelet activation (map04611)
Natural killer cell mediated cytotoxicity (map04650)
T cell receptor signaling pathway (map04660)
Fc epsilon RI signaling pathway (map04664)
Yersinia infection (map05135)

Diseases:
Disorders of adaptive immunity (H02526)

Genes in model organisms:
Homo sapiens (human): LCP2
Mus musculus (house mouse): Lcp2
Rattus norvegicus (rat): Lcp2
Danio rerio (zebrafish): lcp2b, lcp2a

Cross-references:
GO: 0005070

References:
Jackman JK et al. Molecular cloning of SLP-76, a 76-kDa tyrosine phosphoprotein associated with Grb2 in T cells. J Biol Chem 270:7029-32 (1995) PMID:7706237
